SARS-CoV-2-Induced Amyloidgenesis: Not One, but Three Hypotheses for Cerebral COVID-19 Outcomes
SARS-CoV-2-Induced Amyloidgenesis: Not One, but Three Hypotheses for Cerebral COVID-19 Outcomes. Carlos-Alberto Gonçalves, et al. Metabolites. 2022 Nov;12(11):1099. PMC9692683, F2

An integrative view of amyloid vascular deposition. SARS-CoV-2 (SV-2) triggers a peripheral hypercytokinemia led by IL-6, which, in the liver, leads to exacerbated production of APR proteins, including C-reactive protein, SAA, and fibrinogen. In the CNS, the virus directly affects endothelial cells and astrocytes compromising the BBB by inducing and facilitating vascular fibrinoid deposition. The astroglial response to SARS-CoV-2 and/or hypercytokinemia may be accompanied by increases in serum GFAP and S100B. The virus (via NLRP3) also increases APP metabolism, generating more Aβ. With astroglial dysfunction (also involving NLRP3), there is a reduction in Aβ clearance, leading to perivascular amyloid deposition. Note that IL-6, centrally, leads to an increase in astroglial SAA, which, in turn, could amplify APP neuronal processing through the activation of the TLR/NF-KB/NLRP3 pathway. Dashed ellipses emphasize the production of SAA by IL-6 in the hepatocytes (not shown) and astrocytes. Elevated peripheral production of SAA can accentuate fibrinoid deposition, while astroglial production can lead to non-AB amyloid deposition, which, in the CNS, involves the microglial scavenger receptor B1 (SR-B1).

Candidate Homo sapiens genes, from OCR of the figure and alias matching: GFAP, S100B, CRP, NLRP3
Candidate Mus musculus genes, from OCR of the figure and alias matching: Gfap, S100b, Crp, Saa, Nlrp3
